Type: synthetic organic

Targets:
A1 receptor [Adora1] (antagonist; pKi 6.0; rat; PMID 8691424)
A2A receptor [ADORA2A] (antagonist; pKi 5.5; human; PMID 8691424)
A3 receptor [ADORA3] (antagonist; pKi 6.5; human; PMID 8691424)

Ligand: MRS1042